cecropin A
Acyrthosiphon pisum, Comparative Toxicogenomics Database, MeSH C031161

Effects on cell and tissue processes:
- cecropin A results in increased negative regulation of reproductive process, in Genitalia, Female (PMID 28837113)
